Folic Acid (part 32 of 43)
Mus musculus, Comparative Toxicogenomics Database, MeSH D005492

- [Methionine deficiency co-treated with Choline deficiency co-treated with Folic Acid deficiency] results in increased expression of RNASE2A mRNA (PMID 20938992)
- [1,2-Dimethylhydrazine co-treated with Folic Acid] results in decreased expression of RNASE4 mRNA (PMID 22206623)
- [Methionine deficiency co-treated with Choline deficiency co-treated with Folic Acid deficiency] results in decreased expression of RNASE4 mRNA (PMID 20938992)
- Folic Acid inhibits the reaction [1,2-Dimethylhydrazine results in increased expression of RNASEH2A mRNA] (PMID 22206623)
- [1,2-Dimethylhydrazine co-treated with Folic Acid] results in decreased expression of RNASEH2B mRNA (PMID 22206623)
- [1,2-Dimethylhydrazine co-treated with Folic Acid] results in decreased expression of RNASEH2C mRNA (PMID 22206623)
- [1,2-Dimethylhydrazine co-treated with Folic Acid] results in decreased expression of RNASEK mRNA (PMID 22206623)
- [Methionine deficiency co-treated with Choline deficiency co-treated with Folic Acid deficiency] results in decreased methylation of RND2 gene (PMID 20938992)
- Folic Acid inhibits the reaction [1,2-Dimethylhydrazine results in decreased expression of RND3 mRNA] (PMID 22206623)
- [1,2-Dimethylhydrazine co-treated with Folic Acid] results in decreased expression of RNF10 mRNA (PMID 22206623)
- [1,2-Dimethylhydrazine co-treated with Folic Acid] results in decreased expression of RNF103 mRNA (PMID 22206623)
- [1,2-Dimethylhydrazine co-treated with Folic Acid] results in decreased expression of RNF11 mRNA (PMID 22206623)
- Folic Acid inhibits the reaction [1,2-Dimethylhydrazine results in decreased expression of RNF111 mRNA] (PMID 22206623)
- [1,2-Dimethylhydrazine co-treated with Folic Acid] results in decreased expression of RNF113A2 mRNA (PMID 22206623)
- [Methionine deficiency co-treated with Choline deficiency co-treated with Folic Acid deficiency] results in increased methylation of RNF113A2 gene (PMID 20938992)
- Folic Acid inhibits the reaction [1,2-Dimethylhydrazine results in increased expression of RNF114 mRNA] (PMID 22206623)
- [1,2-Dimethylhydrazine co-treated with Folic Acid] results in decreased expression of RNF115 mRNA (PMID 22206623)
- Folic Acid inhibits the reaction [1,2-Dimethylhydrazine results in increased expression of RNF121 mRNA] (PMID 22206623)
- [Methionine deficiency co-treated with Choline deficiency co-treated with Folic Acid deficiency] results in decreased methylation of and results in increased expression of RNF122 (PMID 20938992)
- [Methionine deficiency co-treated with Choline deficiency co-treated with Folic Acid deficiency] results in decreased methylation of RNF122 gene (PMID 20938992)
- [1,2-Dimethylhydrazine co-treated with Folic Acid] results in decreased expression of RNF128 mRNA (PMID 22206623)
- [Methionine deficiency co-treated with Choline deficiency co-treated with Folic Acid deficiency] results in decreased methylation of RNF13 gene (PMID 20938992)
- [1,2-Dimethylhydrazine co-treated with Folic Acid] results in decreased expression of RNF130 mRNA (PMID 22206623)
- Folic Acid inhibits the reaction [1,2-Dimethylhydrazine results in decreased expression of RNF139 mRNA] (PMID 22206623)
- [1,2-Dimethylhydrazine co-treated with Folic Acid] results in decreased expression of RNF14 mRNA (PMID 22206623)
- [1,2-Dimethylhydrazine co-treated with Folic Acid] results in decreased expression of RNF141 mRNA (PMID 22206623)
- [1,2-Dimethylhydrazine co-treated with Folic Acid] results in decreased expression of RNF145 mRNA (PMID 22206623)
- [Methionine deficiency co-treated with Choline deficiency co-treated with Folic Acid deficiency] results in increased methylation of RNF146 gene (PMID 20938992)
- Folic Acid inhibits the reaction [1,2-Dimethylhydrazine results in increased expression of RNF166 mRNA] (PMID 22206623)
- [1,2-Dimethylhydrazine co-treated with Folic Acid] results in increased expression of RNF167 mRNA (PMID 22206623)
- Folic Acid inhibits the reaction [1,2-Dimethylhydrazine results in decreased expression of RNF168 mRNA] (PMID 22206623)
- Folic Acid inhibits the reaction [1,2-Dimethylhydrazine results in decreased expression of RNF170 mRNA] (PMID 22206623)
- [Methionine deficiency co-treated with Choline deficiency co-treated with Folic Acid deficiency] results in increased expression of RNF180 mRNA (PMID 20938992)
- [1,2-Dimethylhydrazine co-treated with Folic Acid] results in decreased expression of RNF181 mRNA (PMID 22206623)
- [1,2-Dimethylhydrazine co-treated with Folic Acid] results in increased expression of RNF185 mRNA (PMID 22206623)
- [1,2-Dimethylhydrazine co-treated with Folic Acid] results in decreased expression of RNF187 mRNA (PMID 22206623)
- Folic Acid inhibits the reaction [1,2-Dimethylhydrazine results in decreased expression of RNF19A mRNA] (PMID 22206623)
- [Methionine deficiency co-treated with Choline deficiency co-treated with Folic Acid deficiency] results in decreased methylation of RNF207 gene (PMID 20938992)
- [Methionine deficiency co-treated with Choline deficiency co-treated with Folic Acid deficiency] results in decreased methylation of RNF208 gene (PMID 20938992)
- Folic Acid inhibits the reaction [1,2-Dimethylhydrazine results in decreased expression of RNF212 mRNA] (PMID 22206623)
- [1,2-Dimethylhydrazine co-treated with Folic Acid] results in decreased expression of RNF213 mRNA (PMID 22206623)
- [1,2-Dimethylhydrazine co-treated with Folic Acid] results in decreased expression of RNF215 mRNA (PMID 22206623)
- Folic Acid inhibits the reaction [1,2-Dimethylhydrazine results in increased expression of RNF220 mRNA] (PMID 22206623)
- [1,2-Dimethylhydrazine co-treated with Folic Acid] results in decreased expression of RNF31 mRNA (PMID 22206623)
- [1,2-Dimethylhydrazine co-treated with Folic Acid] results in decreased expression of RNF34 mRNA (PMID 22206623)
- [Methionine deficiency co-treated with Choline deficiency co-treated with Folic Acid deficiency] results in decreased methylation of RNF34 gene (PMID 20938992)
- [Methionine deficiency co-treated with Choline deficiency co-treated with Folic Acid deficiency] results in decreased methylation of RNF38 gene (PMID 20938992)
- [Methionine deficiency co-treated with Choline deficiency co-treated with Folic Acid deficiency] results in decreased methylation of RNF4 gene (PMID 20938992)
- Folic Acid inhibits the reaction [1,2-Dimethylhydrazine results in increased expression of RNF40 mRNA] (PMID 22206623)
- Folic Acid inhibits the reaction [1,2-Dimethylhydrazine results in increased expression of RNF41 mRNA] (PMID 22206623)
- [1,2-Dimethylhydrazine co-treated with Folic Acid] results in decreased expression of RNF44 mRNA (PMID 22206623)
- [Methionine deficiency co-treated with Choline deficiency co-treated with Folic Acid deficiency] results in decreased methylation of RNF44 gene (PMID 20938992)
- Folic Acid inhibits the reaction [1,2-Dimethylhydrazine results in increased expression of RNF5 mRNA] (PMID 22206623)
- [Methionine deficiency co-treated with Choline deficiency co-treated with Folic Acid deficiency] results in increased methylation of RNF6 gene (PMID 20938992)
- [1,2-Dimethylhydrazine co-treated with Folic Acid] results in increased expression of RNF8 mRNA (PMID 22206623)
- [Methionine deficiency co-treated with Choline deficiency co-treated with Folic Acid deficiency] results in decreased methylation of RNF8 gene (PMID 20938992)
- [1,2-Dimethylhydrazine co-treated with Folic Acid] results in decreased expression of RNGTT mRNA (PMID 22206623)
- Folic Acid inhibits the reaction [1,2-Dimethylhydrazine results in increased expression of RNH1 mRNA] (PMID 22206623)
- [1,2-Dimethylhydrazine co-treated with Folic Acid] results in decreased expression of RNPEP mRNA (PMID 22206623)
- [Methionine deficiency co-treated with Choline deficiency co-treated with Folic Acid deficiency] results in increased methylation of RNPEP gene (PMID 20938992)
- [1,2-Dimethylhydrazine co-treated with Folic Acid] results in decreased expression of RNPEPL1 mRNA (PMID 22206623)
- [1,2-Dimethylhydrazine co-treated with Folic Acid] results in decreased expression of RNPS1 mRNA (PMID 22206623)
- [Methionine deficiency co-treated with Choline deficiency co-treated with Folic Acid deficiency] results in decreased methylation of RO60 gene (PMID 20938992)
- [Methionine deficiency co-treated with Choline deficiency co-treated with Folic Acid deficiency] results in increased expression of ROBO2 mRNA (PMID 20938992)
- [1,2-Dimethylhydrazine co-treated with Folic Acid] results in decreased expression of ROCK2 mRNA (PMID 22206623)
- [Methionine deficiency co-treated with Choline deficiency co-treated with Folic Acid deficiency] results in increased methylation of RORA gene (PMID 20938992)
- [Methionine deficiency co-treated with Choline deficiency co-treated with Folic Acid deficiency] results in increased methylation of RORB gene (PMID 20938992)
- [1,2-Dimethylhydrazine co-treated with Folic Acid] results in decreased expression of RP9 mRNA (PMID 22206623)
- [1,2-Dimethylhydrazine co-treated with Folic Acid] results in decreased expression of RPA1 mRNA (PMID 22206623)
- [1,2-Dimethylhydrazine co-treated with Folic Acid] results in decreased expression of RPA3 mRNA (PMID 22206623)
- [1,2-Dimethylhydrazine co-treated with Folic Acid] results in increased expression of RPAP1 mRNA (PMID 22206623)
- [1,2-Dimethylhydrazine co-treated with Folic Acid] results in increased expression of RPAP3 mRNA (PMID 22206623)
- [1,2-Dimethylhydrazine co-treated with Folic Acid] results in decreased expression of RPF1 mRNA (PMID 22206623)
- [1,2-Dimethylhydrazine co-treated with Folic Acid] results in decreased expression of RPF2 mRNA (PMID 22206623)
- [Methionine deficiency co-treated with Choline deficiency co-treated with Folic Acid deficiency] results in increased expression of RPGR mRNA (PMID 20938992)
- [1,2-Dimethylhydrazine co-treated with Folic Acid] results in increased expression of RPL10A mRNA (PMID 22206623)
- Folic Acid inhibits the reaction [1,2-Dimethylhydrazine results in increased expression of RPL11 mRNA] (PMID 22206623)
- [1,2-Dimethylhydrazine co-treated with Folic Acid] results in decreased expression of RPL12 mRNA (PMID 22206623)
- [1,2-Dimethylhydrazine co-treated with Folic Acid] results in decreased expression of RPL13 mRNA (PMID 22206623)
- Folic Acid inhibits the reaction [1,2-Dimethylhydrazine results in increased expression of RPL13A mRNA] (PMID 22206623)
- [1,2-Dimethylhydrazine co-treated with Folic Acid] results in increased expression of RPL14 mRNA (PMID 22206623)
- [1,2-Dimethylhydrazine co-treated with Folic Acid] results in decreased expression of RPL15 mRNA (PMID 22206623)
- [1,2-Dimethylhydrazine co-treated with Folic Acid] results in decreased expression of RPL17 mRNA (PMID 22206623)
- [1,2-Dimethylhydrazine co-treated with Folic Acid] results in decreased expression of RPL18 mRNA (PMID 22206623)
- [1,2-Dimethylhydrazine co-treated with Folic Acid] results in decreased expression of RPL18A mRNA (PMID 22206623)
- Folic Acid inhibits the reaction [1,2-Dimethylhydrazine results in increased expression of RPL19 mRNA] (PMID 22206623)
- [Methionine deficiency co-treated with Choline deficiency co-treated with Folic Acid deficiency] results in increased expression of RPL21 mRNA (PMID 20938992)
- [1,2-Dimethylhydrazine co-treated with Folic Acid] results in decreased expression of RPL22 mRNA (PMID 22206623)
- [1,2-Dimethylhydrazine co-treated with Folic Acid] results in decreased expression of RPL22L1 mRNA (PMID 22206623)
- [1,2-Dimethylhydrazine co-treated with Folic Acid] results in decreased expression of RPL23 mRNA (PMID 22206623)
- [1,2-Dimethylhydrazine co-treated with Folic Acid] results in decreased expression of RPL23A mRNA (PMID 22206623)
- [1,2-Dimethylhydrazine co-treated with Folic Acid] results in decreased expression of RPL26 mRNA (PMID 22206623)
- [1,2-Dimethylhydrazine co-treated with Folic Acid] results in decreased expression of RPL27 mRNA (PMID 22206623)
- [1,2-Dimethylhydrazine co-treated with Folic Acid] results in increased expression of RPL27A mRNA (PMID 22206623)
- [Methionine deficiency co-treated with Choline deficiency co-treated with Folic Acid deficiency] results in increased expression of RPL27A mRNA (PMID 20938992)
- [1,2-Dimethylhydrazine co-treated with Folic Acid] results in decreased expression of RPL28 mRNA (PMID 22206623)
- [1,2-Dimethylhydrazine co-treated with Folic Acid] results in increased expression of RPL29 mRNA (PMID 22206623)
- [1,2-Dimethylhydrazine co-treated with Folic Acid] results in decreased expression of RPL30 mRNA (PMID 22206623)
- [Methionine deficiency co-treated with Choline deficiency co-treated with Folic Acid deficiency] results in decreased methylation of RPL30 gene (PMID 20938992)
- [1,2-Dimethylhydrazine co-treated with Folic Acid] results in increased expression of RPL31 mRNA (PMID 22206623)
- [Methionine deficiency co-treated with Choline deficiency co-treated with Folic Acid deficiency] results in increased expression of RPL31 mRNA (PMID 20938992)
- [1,2-Dimethylhydrazine co-treated with Folic Acid] results in decreased expression of RPL32 mRNA (PMID 22206623)
- [1,2-Dimethylhydrazine co-treated with Folic Acid] results in decreased expression of RPL35A mRNA (PMID 22206623)
- [1,2-Dimethylhydrazine co-treated with Folic Acid] results in decreased expression of RPL36A mRNA (PMID 22206623)
- [1,2-Dimethylhydrazine co-treated with Folic Acid] results in decreased expression of RPL36AL mRNA (PMID 22206623)
- [1,2-Dimethylhydrazine co-treated with Folic Acid] results in increased expression of RPL37 mRNA (PMID 22206623)
- [1,2-Dimethylhydrazine co-treated with Folic Acid] results in decreased expression of RPL39 mRNA (PMID 22206623)
- Folic Acid inhibits the reaction [1,2-Dimethylhydrazine results in increased expression of RPL4 mRNA] (PMID 22206623)
- [1,2-Dimethylhydrazine co-treated with Folic Acid] results in decreased expression of RPL5 mRNA (PMID 22206623)
- [1,2-Dimethylhydrazine co-treated with Folic Acid] results in decreased expression of RPL7 mRNA (PMID 22206623)
- [1,2-Dimethylhydrazine co-treated with Folic Acid] results in decreased expression of RPL7A mRNA (PMID 22206623)
- [1,2-Dimethylhydrazine co-treated with Folic Acid] results in decreased expression of RPL8 mRNA (PMID 22206623)
- Folic Acid inhibits the reaction [1,2-Dimethylhydrazine results in increased expression of RPL9 mRNA] (PMID 22206623)
- [Methionine deficiency co-treated with Choline deficiency co-treated with Folic Acid deficiency] results in decreased methylation of RPL9 gene (PMID 20938992)
- [1,2-Dimethylhydrazine co-treated with Folic Acid] results in decreased expression of RPLP0 mRNA (PMID 22206623)
- [1,2-Dimethylhydrazine co-treated with Folic Acid] results in decreased expression of RPLP1 mRNA (PMID 22206623)
- [1,2-Dimethylhydrazine co-treated with Folic Acid] results in decreased expression of RPN2 mRNA (PMID 22206623)
- [1,2-Dimethylhydrazine co-treated with Folic Acid] results in decreased expression of RPP21 mRNA (PMID 22206623)
- [1,2-Dimethylhydrazine co-treated with Folic Acid] results in decreased expression of RPP38 mRNA (PMID 22206623)
- [1,2-Dimethylhydrazine co-treated with Folic Acid] results in increased expression of RPRD1A mRNA (PMID 22206623)
- [1,2-Dimethylhydrazine co-treated with Folic Acid] results in increased expression of RPS10 mRNA (PMID 22206623)
- Folic Acid inhibits the reaction [1,2-Dimethylhydrazine results in increased expression of RPS12 mRNA] (PMID 22206623)
- [1,2-Dimethylhydrazine co-treated with Folic Acid] results in decreased expression of RPS13 mRNA (PMID 22206623)
- [1,2-Dimethylhydrazine co-treated with Folic Acid] results in increased expression of RPS14 mRNA (PMID 22206623)
- [1,2-Dimethylhydrazine co-treated with Folic Acid] results in decreased expression of RPS15 mRNA (PMID 22206623)
- [Methionine deficiency co-treated with Choline deficiency co-treated with Folic Acid deficiency] results in decreased methylation of RPS15 gene (PMID 20938992)
- [1,2-Dimethylhydrazine co-treated with Folic Acid] results in increased expression of RPS15A mRNA (PMID 22206623)
- [1,2-Dimethylhydrazine co-treated with Folic Acid] results in decreased expression of RPS16 mRNA (PMID 22206623)
- [1,2-Dimethylhydrazine co-treated with Folic Acid] results in decreased expression of RPS17 mRNA (PMID 22206623)
- [1,2-Dimethylhydrazine co-treated with Folic Acid] results in decreased expression of RPS18 mRNA (PMID 22206623)
- Folic Acid inhibits the reaction [1,2-Dimethylhydrazine results in increased expression of RPS19BP1 mRNA] (PMID 22206623)
- Folic Acid inhibits the reaction [1,2-Dimethylhydrazine results in increased expression of RPS2 mRNA] (PMID 22206623)
- [Methionine deficiency co-treated with Choline deficiency co-treated with Folic Acid deficiency] results in increased expression of RPS20 mRNA (PMID 20938992)
- [1,2-Dimethylhydrazine co-treated with Folic Acid] results in decreased expression of RPS24 mRNA (PMID 22206623)
- [Methionine deficiency co-treated with Choline deficiency co-treated with Folic Acid deficiency] results in increased expression of RPS24 mRNA (PMID 20938992)
- [1,2-Dimethylhydrazine co-treated with Folic Acid] results in decreased expression of RPS25 mRNA (PMID 22206623)
- [1,2-Dimethylhydrazine co-treated with Folic Acid] results in decreased expression of RPS26 mRNA (PMID 22206623)
- [Methionine deficiency co-treated with Choline deficiency co-treated with Folic Acid deficiency] results in decreased methylation of RPS26 gene (PMID 20938992)
- [1,2-Dimethylhydrazine co-treated with Folic Acid] results in decreased expression of RPS27 mRNA (PMID 22206623)
- Folic Acid inhibits the reaction [1,2-Dimethylhydrazine results in increased expression of RPS27A mRNA] (PMID 22206623)
- [1,2-Dimethylhydrazine co-treated with Folic Acid] results in decreased expression of RPS27L mRNA (PMID 22206623)
- [1,2-Dimethylhydrazine co-treated with Folic Acid] results in decreased expression of RPS28 mRNA (PMID 22206623)
- [1,2-Dimethylhydrazine co-treated with Folic Acid] results in decreased expression of RPS29 mRNA (PMID 22206623)
- Folic Acid inhibits the reaction [1,2-Dimethylhydrazine results in increased expression of RPS3 mRNA] (PMID 22206623)
- [1,2-Dimethylhydrazine co-treated with Folic Acid] results in decreased expression of RPS3A1 mRNA (PMID 22206623)
- [1,2-Dimethylhydrazine co-treated with Folic Acid] results in decreased expression of RPS4X mRNA (PMID 22206623)
- [Methionine deficiency co-treated with Choline deficiency co-treated with Folic Acid deficiency] results in decreased methylation of RPS4X gene (PMID 20938992)
- [1,2-Dimethylhydrazine co-treated with Folic Acid] results in increased expression of RPS5 mRNA (PMID 22206623)
- [1,2-Dimethylhydrazine co-treated with Folic Acid] results in decreased expression of RPS6 mRNA (PMID 22206623)
- [Methionine deficiency co-treated with Choline deficiency co-treated with Folic Acid deficiency] results in increased expression of RPS6 mRNA (PMID 20938992)
- [1,2-Dimethylhydrazine co-treated with Folic Acid] results in increased expression of RPS6KA1 mRNA (PMID 22206623)
- [1,2-Dimethylhydrazine co-treated with Folic Acid] results in decreased expression of RPS6KA3 mRNA (PMID 22206623)
- [Methionine deficiency co-treated with Choline deficiency co-treated with Folic Acid deficiency] results in increased expression of RPS6KA3 mRNA (PMID 20938992)
- [1,2-Dimethylhydrazine co-treated with Folic Acid] results in decreased expression of RPS6KA4 mRNA (PMID 22206623)
- [1,2-Dimethylhydrazine co-treated with Folic Acid] results in decreased expression of RPS6KC1 mRNA (PMID 22206623)
- [Methionine deficiency co-treated with Choline deficiency co-treated with Folic Acid deficiency] results in increased methylation of RPS6KC1 gene (PMID 20938992)
- [1,2-Dimethylhydrazine co-treated with Folic Acid] results in decreased expression of RPS7 mRNA (PMID 22206623)
- [Methionine deficiency co-treated with Choline deficiency co-treated with Folic Acid deficiency] results in decreased methylation of RPS7 gene (PMID 20938992)
- [1,2-Dimethylhydrazine co-treated with Folic Acid] results in increased expression of RPSA mRNA (PMID 22206623)
- [Methionine deficiency co-treated with Choline deficiency co-treated with Folic Acid deficiency] results in increased expression of RPSA mRNA (PMID 20938992)
- [Methionine deficiency co-treated with Choline deficiency co-treated with Folic Acid deficiency] results in increased expression of RPUSD1 mRNA (PMID 20938992)
- [1,2-Dimethylhydrazine co-treated with Folic Acid] results in increased expression of RPUSD3 mRNA (PMID 22206623)
- [Methionine deficiency co-treated with Choline deficiency co-treated with Folic Acid deficiency] results in increased expression of RRAD mRNA (PMID 20938992)
- [1,2-Dimethylhydrazine co-treated with Folic Acid] results in decreased expression of RRAGA mRNA (PMID 22206623)
- [1,2-Dimethylhydrazine co-treated with Folic Acid] results in decreased expression of RRAGC mRNA (PMID 22206623)
- [Methionine deficiency co-treated with Choline deficiency co-treated with Folic Acid deficiency] results in decreased methylation of RRAGC gene (PMID 20938992)
- [Methionine deficiency co-treated with Choline deficiency co-treated with Folic Acid deficiency] results in increased expression of RRAGD mRNA (PMID 20938992)
- [1,2-Dimethylhydrazine co-treated with Folic Acid] results in decreased expression of RRAS2 mRNA (PMID 22206623)
- [Methionine deficiency co-treated with Choline deficiency co-treated with Folic Acid deficiency] results in decreased expression of RRBP1 mRNA (PMID 20938992)
- [1,2-Dimethylhydrazine co-treated with Folic Acid] results in decreased expression of RRM1 mRNA (PMID 22206623)
- [Methionine co-treated with Choline co-treated with Folic Acid co-treated with Betaine co-treated with Vitamin B 12 co-treated with Zinc co-treated with Phenobarbital] results in increased expression of RRM2 mRNA (PMID 33549593)
- [1,2-Dimethylhydrazine co-treated with Folic Acid] results in decreased expression of RRN3 mRNA (PMID 22206623)
- [Methionine deficiency co-treated with Choline deficiency co-treated with Folic Acid deficiency] results in decreased methylation of RRP1 gene (PMID 20938992)
- [1,2-Dimethylhydrazine co-treated with Folic Acid] results in decreased expression of RRP15 mRNA (PMID 22206623)
- [1,2-Dimethylhydrazine co-treated with Folic Acid] results in decreased expression of RRP36 mRNA (PMID 22206623)
- Folic Acid inhibits the reaction [1,2-Dimethylhydrazine results in increased expression of RRP9 mRNA] (PMID 22206623)
- [1,2-Dimethylhydrazine co-treated with Folic Acid] results in decreased expression of RRS1 mRNA (PMID 22206623)
- [Methionine deficiency co-treated with Choline deficiency co-treated with Folic Acid deficiency] results in decreased methylation of RSF1 gene (PMID 20938992)
- [1,2-Dimethylhydrazine co-treated with Folic Acid] results in increased expression of RSL1D1 mRNA (PMID 22206623)
- [1,2-Dimethylhydrazine co-treated with Folic Acid] results in decreased expression of RSL24D1 mRNA (PMID 22206623)
- [Methionine deficiency co-treated with Choline deficiency co-treated with Folic Acid deficiency] results in decreased methylation of RSPH1 gene (PMID 20938992)
- [1,2-Dimethylhydrazine co-treated with Folic Acid] results in decreased expression of RSRC2 mRNA (PMID 22206623)
- [1,2-Dimethylhydrazine co-treated with Folic Acid] results in decreased expression of RSRP1 mRNA (PMID 22206623)
- [Methionine deficiency co-treated with Choline deficiency co-treated with Folic Acid deficiency] results in decreased methylation of RTBDN gene (PMID 20938992)
- [1,2-Dimethylhydrazine co-treated with Folic Acid] results in decreased expression of RTCB mRNA (PMID 22206623)
- [1,2-Dimethylhydrazine co-treated with Folic Acid] results in decreased expression of RTF2 mRNA (PMID 22206623)
- Folic Acid inhibits the reaction [1,2-Dimethylhydrazine results in increased expression of RTKN mRNA] (PMID 22206623)
- [Methionine deficiency co-treated with Choline deficiency co-treated with Folic Acid deficiency] results in increased methylation of RTKN gene (PMID 20938992)
- [Methionine deficiency co-treated with Choline deficiency co-treated with Folic Acid deficiency] results in decreased methylation of RTL6 gene (PMID 20938992)
- [1,2-Dimethylhydrazine co-treated with Folic Acid] results in increased expression of RTN1 mRNA (PMID 22206623)
- Folic Acid inhibits the reaction [1,2-Dimethylhydrazine results in increased expression of RTN4 mRNA] (PMID 22206623)
- [Methionine deficiency co-treated with Choline deficiency co-treated with Folic Acid deficiency] results in decreased methylation of RTN4 gene (PMID 20938992)
- [Methionine deficiency co-treated with Choline deficiency co-treated with Folic Acid deficiency] results in increased expression of RTN4 mRNA (PMID 20938992)
- [Methionine deficiency co-treated with Choline deficiency co-treated with Folic Acid deficiency] results in decreased expression of RTP3 mRNA (PMID 20938992)
- [1,2-Dimethylhydrazine co-treated with Folic Acid] results in decreased expression of RTP4 mRNA (PMID 22206623)
- [1,2-Dimethylhydrazine co-treated with Folic Acid] results in decreased expression of RTRAF mRNA (PMID 22206623)
- Folic Acid inhibits the reaction [1,2-Dimethylhydrazine results in decreased expression of RUFY1 mRNA] (PMID 22206623)
- [Methionine deficiency co-treated with Choline deficiency co-treated with Folic Acid deficiency] results in decreased methylation of RUFY2 gene (PMID 20938992)
- Folic Acid inhibits the reaction [1,2-Dimethylhydrazine results in increased expression of RUNDC1 mRNA] (PMID 22206623)
- Folic Acid inhibits the reaction [1,2-Dimethylhydrazine results in decreased expression of RUNDC3A mRNA] (PMID 22206623)
- [Methionine deficiency co-treated with Choline deficiency co-treated with Folic Acid deficiency] results in increased methylation of RUNDC3A gene (PMID 20938992)
- [1,2-Dimethylhydrazine co-treated with Folic Acid] results in decreased expression of RUNDC3B mRNA (PMID 22206623)
- [Methionine deficiency co-treated with Choline deficiency co-treated with Folic Acid deficiency] results in increased expression of RUNX1 mRNA (PMID 20938992)
- [Methionine deficiency co-treated with Choline deficiency co-treated with Folic Acid deficiency] results in increased methylation of RUNX1 gene (PMID 20938992)
- Folic Acid inhibits the reaction [1,2-Dimethylhydrazine results in decreased expression of RUNX1T1 mRNA] (PMID 22206623)
- [Methionine deficiency co-treated with Choline deficiency co-treated with Folic Acid deficiency] results in increased expression of RUNX1T1 mRNA (PMID 20938992)
- [Folic Acid co-treated with Ascorbic Acid co-treated with beta-glycerophosphoric acid] results in increased expression of RUNX2 protein (PMID 32324263)
- [Methionine deficiency co-treated with Choline deficiency co-treated with Folic Acid deficiency] results in increased expression of RUNX2 mRNA (PMID 20938992)
- [1,2-Dimethylhydrazine co-treated with Folic Acid] results in increased expression of RUSC1 mRNA (PMID 22206623)
- [1,2-Dimethylhydrazine co-treated with Folic Acid] results in decreased expression of RUSF1 mRNA (PMID 22206623)
- [Methionine deficiency co-treated with Choline deficiency co-treated with Folic Acid deficiency] results in increased expression of RWDD2A mRNA (PMID 20938992)
- [1,2-Dimethylhydrazine co-treated with Folic Acid] results in decreased expression of RWDD2B mRNA (PMID 22206623)
- [1,2-Dimethylhydrazine co-treated with Folic Acid] results in decreased expression of RXRA mRNA (PMID 22206623)
- [Methionine deficiency co-treated with Choline deficiency co-treated with Folic Acid deficiency] results in increased methylation of RXRA gene (PMID 20938992)
- [1,2-Dimethylhydrazine co-treated with Folic Acid] results in increased expression of RXRB mRNA (PMID 22206623)
- [1,2-Dimethylhydrazine co-treated with Folic Acid] results in increased expression of RYBP mRNA (PMID 22206623)
- Folic Acid inhibits the reaction [1,2-Dimethylhydrazine results in increased expression of RYK mRNA] (PMID 22206623)
- [Methionine deficiency co-treated with Choline deficiency co-treated with Folic Acid deficiency] results in increased expression of RYR1 mRNA (PMID 20938992)
- [Methionine deficiency co-treated with Choline deficiency co-treated with Folic Acid deficiency] results in decreased methylation of RYR2 gene (PMID 20938992)
- [1,2-Dimethylhydrazine co-treated with Folic Acid] results in decreased expression of S100A1 mRNA (PMID 22206623)
- [1,2-Dimethylhydrazine co-treated with Folic Acid] results in decreased expression of S100A10 mRNA (PMID 22206623)
- Folic Acid inhibits the reaction [1,2-Dimethylhydrazine results in increased expression of S100A11 mRNA] (PMID 22206623)
- [Methionine deficiency co-treated with Choline deficiency co-treated with Folic Acid deficiency] results in increased expression of S100A11 mRNA (PMID 20938992)
- Folic Acid inhibits the reaction [1,2-Dimethylhydrazine results in increased expression of S100A14 mRNA] (PMID 22206623)
- [Methionine deficiency co-treated with Choline deficiency co-treated with Folic Acid deficiency] results in increased expression of S100A14 mRNA (PMID 20938992)
- Folic Acid inhibits the reaction [1,2-Dimethylhydrazine results in increased expression of S100A16 mRNA] (PMID 22206623)
- [Choline deficiency co-treated with Folic Acid deficiency] results in increased expression of S100A4 mRNA (PMID 23439872)
- [Folic Acid deficiency results in increased abundance of Homocysteine] which results in increased expression of S100A4 mRNA (PMID 21647593)
- [Folic Acid deficiency results in increased abundance of Homocysteine] which results in increased expression of S100A4 protein (PMID 21647593)
